Enzyme: asparagine---tRNA ligase
EC 6.1.1.22
Class: Ligases > Forming carbon-oxygen bonds > Ligases forming aminoacyl-tRNA and related compounds
Systematic name: L-asparagine:tRNAAsn ligase (AMP-forming)
Also called: asparaginyl-tRNA synthetase; asparaginyl-transfer ribonucleate synthetase; asparaginyl transfer RNA synthetase; asparaginyl transfer ribonucleic acid synthetase; asparagyl-transfer RNA synthetase; asparagine translase

Reaction
ATP + L-asparagine + tRNAAsn = AMP + diphosphate + L-asparaginyl-tRNAAsn

Reactions in KEGG
ATP + L-Asparagine + tRNA(Asn) <=> AMP + Diphosphate + L-Asparaginyl-tRNA(Asn) (R03648)

Substrates
ATP; L-asparagine; tRNA(Asn)

Products
AMP; diphosphate; L-asparaginyl-tRNA(Asn)

Pathways
Aminoacyl-tRNA biosynthesis (map00970)

Orthologs
asparaginyl-tRNA synthetase (NARS, asnS, K01893): human NARS1, NARS2; budding yeast SLM5, DED81; Arabidopsis SYNC3, NS2, NS1, SYNC1; E. coli asnS

History
EC 6.1.1.22 created 1976

References
Davies MR and Marshall RD. Partial purification of L-asparaginyl-tRNA synthetase from rabbit liver. Biochem Biophys Res Commun 47:1386-95 (1972) PMID:5040239
